A model of ip-10 induction by interferon (IFN)G
Roles of IKK-β, IRF1, and p65 in the Activation of Chemokine Genes by Interferon-γ. David B. Shultz, et al. J Interferon Cytokine Res. 2009 Dec;29(12):817-824. PMC2956658, F5

A model of ip-10 induction by interferon (IFN)-γ. Solid lines represent known pathways; for example, IRF1 induction by IFN-γ (requiring Stat1) and subsequent IRF1 binding to the IFN-stimulated regulatory element (ISRE) of ip-10. Dashed lines represent pathways revealed by the present work. The pathway connecting the IFN-γ receptor to IKK-β is unknown, as are the pathways connecting IKK-β to IRF1 and p65. IRF1 and p65 may interact with one another when bound to the ip-10 promoter.
